A KEGG ortholog group

Reactions catalysed:
  Anthraniloyl-CoA + Oxygen + 2 NADH + 2 H+ <=> 2-Amino-5-oxocyclohex-1-enecarbonyl-CoA + H2O + 2 NAD+ (R03998)
  Anthraniloyl-CoA + Oxygen + 2 NADPH + 2 H+ <=> 2-Amino-5-oxocyclohex-1-enecarbonyl-CoA + H2O + 2 NADP+ (R03999)

Pathways:
  Aminobenzoate degradation (map00627)
  Microbial metabolism in diverse environments (map01120)

Functional classification:
  Enzymes > 1. Oxidoreductases > 1.14  Acting on paired donors, with incorporation or reduction of molecular oxygen > 1.14.13  With NADH or NADPH as one donor, and incorporation of one atom of oxygen into the other donor > 1.14.13.40  this ortholog

This ortholog is anthraniloyl-CoA monooxygenase.
KEGG ortholog K09461
EC: 1.14.13.40

Cross-references:
  COG: COG0654
  GO: 0018673

References:
  Schuhle K et al. Two similar gene clusters coding for enzymes of a new type of aerobic 2-aminobenzoate (anthranilate) metabolism in the bacterium Azoarcus evansii. J Bacteriol 183:5268-78 (2001) doi:10.1128/JB.183.18.5268-5278.2001
